Reaction: H2O + UDP-N-acetylgalactosamine <-> UDP + N-Acetylgalactosamine (SABIO-RK)

Bifidobacterium bifidum: endo-alpha-N-acetylgalactosaminidase (EC 3.2.1.97), nagBb (G5ELM1). Source: α-N-acetylgalactosaminidase from infant-associated bifidobacteria belonging to novel glycoside hydrolase family 129 is implicated in alternative mucin degradation pathway (PMID 22090027).
  - H2O + UDP-N-acetylgalactosamine => N-Acetylgalactosamine + UDP
  values for wildtype C-terminal His6-tagged, 37.0 °C: kcat/Km(UDP-N-acetylgalactosamine) 20 M^-1 s^-1